MNXR113869: carbon-disulfide hydrogen-sulfide-lyase (decarboxylating)

Reaction: 2 hydrogen sulfide + CO2 + 2 H(+) = carbon disulfide + 2 H2O
Mass and charge balanced.
Compounds:
- hydrogen sulfide (MNXM1366460; chebi:29919), HS, charge -1, SMILES [H][S-]
- CO2 (MNXM13; chebi:16526), CO2, charge 0, SMILES O=C=O
- H(+) (MNXM1; mnx:PROTON), H, charge 1, SMILES [H+]
- carbon disulfide (MNXM8369; chebi:23012), CS2, charge 0, SMILES S=C=S
- H2O (WATER; mnx:WATER), H2O, charge 0, SMILES [H]O[H]
EC numbers: 3.13.1.5 (carbon disulfide hydrolase)

The same reaction in each source database:
- KEGG R10538 (carbon-disulfide hydrogen-sulfide-lyase (decarboxylating)): Carbon disulfide + 2 H2O <=> CO2 + 2 Hydrogen sulfide
- MetaCyc RXN-14638: carbon disulfide + 2 H2O = CO2 + 2 hydrogen sulfide
- Rhea 38143: carbon disulfide + 2 H2O = 2 hydrogen sulfide + CO2 + 2 H(+)
- SABIO-RK 14361: 2 H2O + Carbon disulfide = CO2 + 2 Hydrogen sulfide
- ModelSEED rxn40309 (carbon-disulfide hydrogen-sulfide-lyase (decarboxylating)): 2 H2O + Carbon disulfide = CO2 + 2 H+ + 2 H2S
